Glycogen biosynthesis in Methylobacillus flagellatus (strain ATCC 51484 / DSM 6875 / VKM B-1610 / KT)

Class: Glycan biosynthesis

Member: 1,4-alpha-glucan branching enzyme GlgB, gene glgB (Mfla_1367), UniProt Q1H1K2, EC 2.4.1.18
  Transfers a segment of a (1->4)-alpha-D-glucan chain to a primary hydroxy group in a similar glucan chain.
  Evidence for the pathway: by sequence model
Member: Glucose-1-phosphate adenylyltransferase, gene glgC (Mfla_1368), UniProt Q1H1K1, EC 2.7.7.27
  alpha-D-glucose 1-phosphate + ATP + H(+) = ADP-alpha-D-glucose + diphosphate [RHEA:12120]
  Function: Involved in the biosynthesis of ADP-glucose, a building block required for the elongation reactions to produce glycogen. Catalyzes the reaction between ATP and alpha-D-glucose 1-phosphate (G1P) to produce pyrophosphate and ADP-Glc.
  Evidence for the pathway: by sequence model
